monomethylarsonous acid
Mus musculus, Comparative Toxicogenomics Database, MeSH C406082

Monomethylarsonous acid results in decreased expression of mRNA:
- Acot1, Acot2, Acsl4, Adh1, Akr1b8, Arhgap18, Cdkn1b, Cebpb, Cyp17a1, Dgat1, Dhrs7, Echdc1, Eci2, Elovl3, Elovl5, Ephb3, Eppk1, Fa2h, Hdac5, Hmgcr, Hsd17b2, Hsd3b6, Ikbkb, Insig2, Mapk13, Mapk8ip1, Nfe2l1, Nfe2l3, Nos3, Nupr1, Pla2g2f, Psen1, Rassf3, Rdh11, Scd3, Ugt1a1 (PMID 20024957)
- Cd44, Has2, Mmp2, Snai1, Tbx18, Tgfbr3 (PMID 25145660)
- Msx1, Myod1, Neurod1, Pax3, Sox10 (PMID 26024302)
- Ccnd1, Ebf1, Pax5, Tcf3 (PMID 26518055)

Monomethylarsonous acid results in increased expression of mRNA:
- Akt1, Brd4, C1qtnf1, Ccnd1, Ccnd2, Cdc25a, Cdc42, Cdk4, Cdt1, Cebpd, Enah, Fosl1, Gsta2, H1f4, H2ac23, H2bc21, H3c1, Hsd11b1, Hsp90aa1, Hspa9, Irak1, Kpnb1, Mafb, Mapk14, Mcm3, Myc, Nfe2l2, Nfil3, Prmt1, Ptprz1, Rac1, Rac3, Smarcb1, Srm, Stard8 (PMID 20024957)
- Hmox1 (PMID 18336854)

Monomethylarsonous acid results in decreased phosphorylation of protein:
- Jak1, Jak3, Stat5a (PMID 26518055)
- Mapk1, Mapk3, Mapk7 (PMID 25145660)
- Akt1 (PMID 17520061)
- Stat5b (PMID 26921788)

Monomethylarsonous acid results in decreased expression of protein:
- Msx1, Myod1, Neurod1, Pax3, Sox10 (PMID 26024302)
- Casp9 (PMID 18336854)
- Ccnd1 (PMID 26921788)
- Il7r (PMID 26518055)

Monomethylarsonous acid results in decreased activity of protein:
- Smad2, Smad3 (PMID 25145660)
- Pdpk1 (PMID 17520061)
- Tert (PMID 18336854)

Monomethylarsonous acid affects the localization of protein:
- Myod1, Neurod1 (PMID 26024302)

Monomethylarsonous acid results in increased activity of protein:
- Casp3 (PMID 17520061)

Monomethylarsonous acid results in increased expression of protein:
- Hmox1 (PMID 18336854)

Interactions in context:
- AKT1 protein modified form inhibits the reaction [monomethylarsonous acid inhibits the reaction [INS1 protein results in increased uptake of Glucose]] (PMID 17520061)
- monomethylarsonous acid inhibits the reaction [INS1 protein results in increased phosphorylation of and results in increased activity of AKT1 protein] (PMID 17520061)
- APOE protein affects the susceptibility to monomethylarsonous acid (PMID 28728140)
- AS3MT protein affects the reaction [APOE protein affects the susceptibility to monomethylarsonous acid] (PMID 28728140)
- acetyl-aspartyl-glutamyl-valyl-aspartal inhibits the reaction [monomethylarsonous acid results in increased activity of CASP3 protein] (PMID 17520061)
- Acetylcysteine inhibits the reaction [monomethylarsonous acid results in decreased expression of CASP9 protein] (PMID 18336854)
- CAT protein inhibits the reaction [monomethylarsonous acid results in decreased activity of TERT protein] (PMID 18336854)
- CAT protein inhibits the reaction [monomethylarsonous acid results in increased expression of HMOX1 protein] (PMID 18336854)
- Acetylcysteine inhibits the reaction [[monomethylarsonous acid results in increased abundance of Peroxides] which results in increased expression of HMOX1 protein] (PMID 18336854)
- diphenyleneiodonium inhibits the reaction [monomethylarsonous acid results in increased expression of HMOX1 protein] (PMID 18336854)
- [monomethylarsonous acid results in increased abundance of Reactive Oxygen Species] which results in increased expression of HMOX1 protein (PMID 18336854)
- monomethylarsonous acid inhibits the reaction [IL7 protein results in increased phosphorylation of JAK1 protein] (PMID 26921788)
- monomethylarsonous acid inhibits the reaction [IL7 protein results in increased phosphorylation of JAK3 protein] (PMID 26921788)
- monomethylarsonous acid inhibits the reaction [IL7 protein results in increased phosphorylation of STAT5A protein] (PMID 26518055)
- monomethylarsonous acid inhibits the reaction [INS1 protein affects the localization of SLC2A4 protein] (PMID 17520061)
- monomethylarsonous acid inhibits the reaction [TGFB2 protein results in increased localization of MAPK7 protein] (PMID 25145660)
- leptomycin B inhibits the reaction [monomethylarsonous acid inhibits the reaction [TGFB2 protein affects the localization of SMAD2 protein]] (PMID 26354774)
- leptomycin B inhibits the reaction [monomethylarsonous acid inhibits the reaction [XPO4 protein results in increased export of SMAD2 protein]] (PMID 26354774)
- monomethylarsonous acid inhibits the reaction [TGFB2 protein affects the localization of SMAD2 protein] (PMID 26354774)
- monomethylarsonous acid inhibits the reaction [TGFB2 protein results in increased localization of SMAD2 protein] (PMID 25145660)
- monomethylarsonous acid inhibits the reaction [XPO4 protein results in increased export of SMAD2 protein] (PMID 26354774)
- Zinc inhibits the reaction [monomethylarsonous acid inhibits the reaction [TGFB2 protein affects the localization of SMAD2 protein]] (PMID 26354774)
- leptomycin B inhibits the reaction [monomethylarsonous acid inhibits the reaction [TGFB2 protein affects the localization of SMAD3 protein]] (PMID 26354774)
- leptomycin B inhibits the reaction [monomethylarsonous acid inhibits the reaction [XPO4 protein results in increased export of SMAD3 protein]] (PMID 26354774)
- monomethylarsonous acid inhibits the reaction [TGFB2 protein affects the localization of SMAD3 protein] (PMID 26354774)
- monomethylarsonous acid inhibits the reaction [TGFB2 protein results in increased localization of SMAD3 protein] (PMID 25145660)
- monomethylarsonous acid inhibits the reaction [XPO4 protein results in increased export of SMAD3 protein] (PMID 26354774)
- Zinc inhibits the reaction [monomethylarsonous acid inhibits the reaction [TGFB2 protein affects the localization of SMAD3 protein]] (PMID 26354774)
- SOD1 protein results in increased susceptibility to monomethylarsonous acid (PMID 20740636)
- Acetylcysteine inhibits the reaction [monomethylarsonous acid results in decreased activity of TERT protein] (PMID 18336854)
- diphenyleneiodonium inhibits the reaction [monomethylarsonous acid results in decreased activity of TERT protein] (PMID 18336854)

Effects on cell and tissue processes:
- [APOE protein affects the susceptibility to monomethylarsonous acid] which results in decreased collagen biosynthetic process, in Sinus of Valsalva (PMID 28728140)
- monomethylarsonous acid results in decreased epithelial to mesenchymal transition involved in coronary vasculature morphogenesis, in Heart, Cells (PMID 25145660)
- monomethylarsonous acid results in decreased interleukin-7-mediated signaling pathway, in Bone Marrow, Precursor Cells, B-Lymphoid, Cell Line (PMID 26518055)
- monomethylarsonous acid results in decreased myoblast fate specification, in Embryo, Mammalian, Stem Cells, Cells, Cultured (PMID 26024302)
- JAK3 protein modified form affects the reaction [monomethylarsonous acid results in increased negative regulation of tyrosine phosphorylation of STAT protein], in Bone Marrow, Precursor Cells, B-Lymphoid, Cell Line (PMID 26518055)
- monomethylarsonous acid results in increased negative regulation of tyrosine phosphorylation of STAT protein, in Bone Marrow, Precursor Cells, B-Lymphoid, Cell Line (PMID 26518055)
- monomethylarsonous acid results in decreased neural crest cell fate specification, in Embryo, Mammalian, Stem Cells, Cells, Cultured (PMID 26024302)
- [APOE protein affects the susceptibility to monomethylarsonous acid] which results in increased reactive oxygen species biosynthetic process, in Sinus of Valsalva (PMID 28728140)
- [APOE protein affects the susceptibility to monomethylarsonous acid] which results in increased reactive oxygen species biosynthetic process, in Bone Marrow, Macrophages, Cells, Cultured (PMID 28728140)
- [APOE protein affects the susceptibility to monomethylarsonous acid] which results in increased reactive oxygen species biosynthetic process, in Aorta, Thoracic, Myocytes, Smooth Muscle, Cells, Cultured (PMID 28728140)
- AS3MT protein affects the reaction [[APOE protein affects the susceptibility to monomethylarsonous acid] which results in increased reactive oxygen species biosynthetic process], in Sinus of Valsalva (PMID 28728140)
- AS3MT protein affects the reaction [[APOE protein affects the susceptibility to monomethylarsonous acid] which results in increased reactive oxygen species biosynthetic process], in Bone Marrow, Macrophages, Cells, Cultured (PMID 28728140)
- AS3MT protein affects the reaction [[APOE protein affects the susceptibility to monomethylarsonous acid] which results in increased reactive oxygen species biosynthetic process], in Aorta, Thoracic, Myocytes, Smooth Muscle, Cells, Cultured (PMID 28728140)
- monomethylarsonous acid results in decreased regulation of ERK1 and ERK2 cascade, in Heart, Cells (PMID 25145660)
- leptomycin B inhibits the reaction [monomethylarsonous acid inhibits the reaction [TGFB2 protein affects regulation of SMAD protein signal transduction]], in Pericardium, Cells (PMID 26354774)
- monomethylarsonous acid inhibits the reaction [TGFB2 protein affects regulation of SMAD protein signal transduction], in Pericardium, Cells (PMID 26354774)
- Zinc inhibits the reaction [monomethylarsonous acid inhibits the reaction [TGFB2 protein affects regulation of SMAD protein signal transduction]], in Pericardium, Cells (PMID 26354774)
